Ortholog: leucine-rich alpha-2-glycoprotein
KEGG ortholog K25431
Symbol: LRG1

## Functional classification
- KEGG Orthology (KO) > Not Included in Pathway or Brite > Unclassified: signaling and cellular processes > Signaling proteins

## Genes in model organisms
- Homo sapiens (human): LRG1
- Mus musculus (house mouse): Lrg1
- Rattus norvegicus (rat): Lrg1
- Danio rerio (zebrafish): si:dkey-90m5.4

## References
- O'Donnell LC et al. Molecular characterization and expression analysis of leucine-rich alpha2-glycoprotein, a novel marker of granulocytic differentiation. J Leukoc Biol 72:478-85 (2002) PMID:12223515
